Dual specificity protein phosphatase 13 isoform MDSP (gene DUSP13, UniProt Q6B8I1, HMDBP11822, locus 10q22.2); also called Branching-enzyme interacting DSP, Muscle-restricted DSP

Organism: Homo sapiens
EC: 3.1.3.16, 3.1.3.48

Reactions
Protein tyrosine phosphate + Water = protein tyrosine + Phosphate (experimental data)
A phosphoprotein + Water = a protein + Phosphate (experimental data)

Associated metabolites
Water; Phosphate

Gene Ontology
Biological process: peptidyl-tyrosine dephosphorylation
Cellular component: cytoplasm
Molecular function: protein tyrosine phosphatase activity; protein tyrosine/serine/threonine phosphatase activity